Pathway figure: Enzymes involved in the biosynthesis of lincomycin A (1)
Paper: Studies of lincosamide formation complete the biosynthetic pathway for lincomycin A. Shao-An Wang, et al. Proc Natl Acad Sci U S A. 2020 Oct 6;117(40):24794-24801. PMC7547251, Fig. 2

Caption: (A) Enzymes involved in the biosynthesis of lincomycin A (1). (B) Possible reaction sequences of enzymatic conversion of 11 to 12.
